Pathway figure: Hyperglycemia-induced lung diseases
Paper: Diabetic lung disease: fact or fiction?. Saeed Kolahian, et al. Rev Endocr Metab Disord. 2019;20(3):303-319. PMC7102037, F2
Text mining of the figure suggests these Homo sapiens genes: RHO, STAT3, ASL

Caption: Schematic representation of hyperglycemia-induced lung diseases. Hyperglycemia promotes airway hyperresponsiveness via the Rho-associated protein kinase (Rock) pathway. Hyperglycemia accelerates lung fibrosis through the activation of signal transducer and activator of transcription 3 (STAT3), connective tissue growth factor (CTGF) and transforming growth factor beta (TGFβ). Hyperglycemia increases cancer cell growth, chronic inflammation, inflammatory cytokine release and oxidative stress through activation of the nuclear factor kappa-light-chain-enhancer of activated B-cells (NFκB) pathway and NADPH oxidase (NOX) as well as the production of reactive oxygen species (ROS) and reactive nitrogen species (RNS). Higher glucose concentrations in airway surface liquid (ASL) and lung immune cell dysfunction due to hyperglycemia promote a susceptibility to pulmonary infections
